Pathway figure: Proposed signaling pathways involved in TP-induced hepatotoxicity
Paper: Activation of Sirt1/FXR Signaling Pathway Attenuates Triptolide-Induced Hepatotoxicity in Rats. Jing Yang, et al. Front Pharmacol. 2017;8:260. PMC5422577, F7

Caption: Proposed signaling pathways involved in TP-induced hepatotoxicity. TP suppressed the FXR/SHP pathway via inhibiting the Sirt1 activity, which led to dysregulation of the expression of FXR-targeted genes involved in bile acid homeostasis and gluconeogenesis. Both Sirt1 agonist, SRT1720, and FXR agonist, OCA, reduced TP-induced disruption of hepatic metabolism and liver injury.
